phenylacetaldoxime (cpd29944) in ModelSEED biochemistry

Formed in:
- NADPH + O2 + L-Phenylalanine <=> H2O + NADP + CO2 + H+ + phenylacetaldoxime (rxn33722, EC 1.14.13.-)
Consumed in:
- phenylacetaldoxime <=> H2O + Benzyl cyanide (rxn32570, EC 4.99.1.7)